Organism: Homo sapiens

Regulation collected from pathway and interaction resources:
1. TGFA (Protransforming growth factor alpha) acts on [this gene product] [Cellinker; PMID 27635238]
2. CTCF (Transcriptional repressor CTCF) induces transcription of [this gene product] [DoRothEA-A, HOCOMOCO, JASPAR, ORegAnno, PAZAR, DoRothEA confidence A; PMID 22951020]
3. FOXP3 (Forkhead box protein P3) regulates transcription of [this gene product] [HTRIdb; PMID 20554955]
4. Binding partners, no direction known: SMIM3 [HuRI, IntAct; PMID 32296183]

Intercellular roles and location: ecm, intracellular, transmembrane

Target: CNIH1
Identifier: O95406
Protein name: Protein cornichon homolog 1